OptFlux repository model iTZ479: Entner-Doudoroff pathway
Organism: Thermotoga maritima MSB8
2 reactions and 4 genes.

1. 2-dehydro-3-deoxy-phosphogluconate aldolase, EC 4.1.3.16, 4.1.3.42
   4-Hydroxy-2-oxoglutarate ⇌ Glyoxylate + Pyruvate  (cytoplasm)
   Genes: (TM_0128 and TM_0880) or TM_0066

2. gluconokinase, EC 2.7.1.12
   ATP + D-Gluconate → 6-Phospho-D-gluconate + ADP + H+  (cytoplasm)
   Genes: TM_0443